MNXR198614: reaction in the MetaNetX namespace

Reaction: 7 diphosphate (MNXM11) + (E,E,E,E,E,E,E,Z,Z) Decaprenyl diphosphate (MNXM91129) = farnesyl diphosphate (MNXM1363834) + 7 isopentenyl diphosphate (MNXM83)
Not balanced or not checked.

The same reaction in each source database:
- BiGG DCPDPS: 7 Diphosphate + (E,E,E,E,E,E,E,Z,Z) Decaprenyl diphosphate = Farnesyl diphosphate + 7 Isopentenyl diphosphate
